Nitric oxide
KEGG compound C00533
Also called: NO; Nitrogen monoxide

[Properties]
Formula: NO
Exact mass: 29.9980
Mol weight: 30.01

[Reactions]
NADPH + 2 N(omega)-Hydroxyarginine + 2 Oxygen + H+ <=> NADP+ + 2 Nitric oxide + 2 L-Citrulline + 2 H2O (R00111, EC 1.14.13.39)
Acceptor + 2 Nitric oxide + 2 H2O <=> Reduced acceptor + 2 Nitrite (R00280, EC 1.7.2.1)
2 Nitric oxide + 2 Ferrocytochrome c + 2 H+ <=> Nitrous oxide + 2 Ferricytochrome c + H2O (R00294, EC 1.7.2.5)
2 L-Arginine + 4 Oxygen + 3 NADPH + 3 H+ <=> 2 Nitric oxide + 2 L-Citrulline + 3 NADP+ + 4 H2O (R00557, EC 1.14.13.39)
Nitric oxide + H2O + Ferricytochrome c <=> Nitrite + Ferrocytochrome c + H+ (R00783, EC 1.7.2.1)
Nitric oxide + H2O + Ferricytochrome c2 <=> Nitrite + Ferrocytochrome c2 + H+ (R00784, EC 1.7.2.1)
Nitric oxide + H2O + Oxidized azurin <=> Nitrite + Reduced azurin + H+ (R00785, EC 1.7.2.1)
2 Nitric oxide + NADH + H+ <=> Nitrous oxide + NAD+ + H2O (R02492, EC 1.7.1.14)
2 Nitric oxide + 2 Oxygen + NADH + H+ <=> 2 Nitrate + NAD+ (R05724, EC 1.14.12.17)
2 Nitric oxide + 2 Oxygen + NADPH + H+ <=> 2 Nitrate + NADP+ (R05725, EC 1.14.12.17)
2 Nitric oxide + Menaquinol <=> Nitrous oxide + Menaquinone + H2O (R09445, EC 1.7.5.2)
2 Nitric oxide + NADPH + H+ <=> Nitrous oxide + NADP+ + H2O (R09446, EC 1.7.1.14)
3 Nitrite <=> 2 Nitric oxide + Nitrate + H2O (R09751, EC 1.7.6.1)
Nitric oxide + Ammonia + 3 Ferrocytochrome c <=> Hydrazine + H2O + 3 Ferricytochrome c (R09799, EC 1.7.2.7)
Nitric oxide + Azide <=> Nitrous oxide + Nitrogen (R09808, EC 1.7.1.14)
Nitric oxide + Ammonia <=> Nitrous oxide + H2O (R09809, EC 1.7.1.14)
2 Nitric oxide <=> Nitrogen + Oxygen (R09996)
2 L-Arginine + 3 NADH + 3 H+ + 4 Oxygen <=> 2 L-Citrulline + 2 Nitric oxide + 3 NAD+ + 4 H2O (R10106)
2 N(omega)-Hydroxyarginine + NADH + H+ + 2 Oxygen <=> 2 L-Citrulline + 2 Nitric oxide + NAD+ + 2 H2O (R10108)
Hydroxylamine + 3 Ferricytochrome c <=> Nitric oxide + 3 Ferrocytochrome c + 3 H+ (R10165, EC 1.7.2.9)
2 L-Arginine + 3 Reduced flavodoxin + 4 Oxygen <=> 2 L-Citrulline + 2 Nitric oxide + 3 Oxidized flavodoxin + 4 H2O (R11711, EC 1.14.14.47)
2 N(omega)-Hydroxyarginine + Reduced flavodoxin + 2 Oxygen <=> 2 L-Citrulline + 2 Nitric oxide + Oxidized flavodoxin + 2 H2O (R11713, EC 1.14.14.47)
L-Tryptophan + Nitric oxide + Oxygen + Reduced ferredoxin + H+ <=> 4-Nitro-L-tryptophan + H2O + Oxidized ferredoxin (R13417, EC 1.14.15.41)
Met-Arg-Tyr-Leu-His + Nitric oxide + Oxygen + Reduced ferredoxin + H+ <=> Met-Arg-(3-NO2)-Tyr-Leu-His + H2O + Oxidized ferredoxin (R13422, EC 1.14.15.42)

[Pathways]
Arginine and proline metabolism (map00330)
Nitrogen metabolism (map00910)
Metabolic pathways (map01100)
Microbial metabolism in diverse environments (map01120)
Nitrogen cycle (map01310)
Two-component system (map02020)
cGMP-PKG signaling pathway (map04022)
HIF-1 signaling pathway (map04066)
Sphingolipid signaling pathway (map04071)
PI3K-Akt signaling pathway (map04151)
Vascular smooth muscle contraction (map04270)
VEGF signaling pathway (map04370)
Apelin signaling pathway (map04371)
Gap junction (map04540)
Platelet activation (map04611)
NOD-like receptor signaling pathway (map04621)
Plant-pathogen interaction (map04626)
Circadian entrainment (map04713)
Long-term depression (map04730)
Estrogen signaling pathway (map04915)
Oxytocin signaling pathway (map04921)
Renin secretion (map04924)
Relaxin signaling pathway (map04926)
Insulin resistance (map04931)
Type I diabetes mellitus (map04940)
Salivary secretion (map04970)
Alzheimer disease (map05010)
Amyotrophic lateral sclerosis (map05014)
Pathways of neurodegeneration - multiple diseases (map05022)
Leishmaniasis (map05140)
Chagas disease (map05142)
African trypanosomiasis (map05143)
Malaria (map05144)
Amoebiasis (map05146)
Coronavirus disease - COVID-19 (map05171)
Pathways in cancer (map05200)
Hepatocellular carcinoma (map05225)
Allograft rejection (map05330)
Graft-versus-host disease (map05332)
Diabetic cardiomyopathy (map05415)
Fluid shear stress and atherosclerosis (map05418)

[Modules]
Denitrification, nitrate => nitrogen (M00529)
Anammox, nitrite + ammonia => nitrogen (M00973)

[Networks]
KEAP1-NRF2 signaling (cancer) (nt06226)
Hepatocellular carcinoma (nt06263)
Parkinson disease (nt06463)
NLR signaling (nt06521)

[Comment]
Same as: D00074

[Cross-references]
CAS: 10102-43-9
PubChem: 3815
ChEBI: 16480
J-GLOBAL: J161.349I
